A human disease entry

## Genes
SERPINA6 (serpin family A member 6)

## Networks
Steroid hormone biosynthesis (nt06019)

The disease described above: Corticosteroid-binding globulin (CBG) deficiency
KEGG disease H01163
Category: Endocrine and metabolic disease

Corticosteroid-binding globulin (CBG) deficiency is a rare autosomal recessive disorder associated with hypotension and fatigue. CBG is the main transport protein for glucocorticoids in blood and only a few causative genetic variants in human CBG (SERPINA6) gene have been described.

## Classification
Human diseases in ICD-11 classification > 05 Endocrine, nutritional or metabolic diseases > Endocrine diseases > Disorders of the adrenal glands or adrenal hormone system > 5A76  Certain specified disorders of adrenal gland
Pathway-based classification of diseases > Lipid/glycolipid metabolism > nt06019  Steroid hormone biosynthesis

## Cross-references
ICD-11: 5A76.Y
MeSH: C565152
OMIM: 611489

## References
Perogamvros I et al. Novel corticosteroid-binding globulin variant that lacks steroid binding activity. J Clin Endocrinol Metab 95:E142-50 (2010) doi:10.1210/jc.2010-0746
